Caption: A working model of time‐restricted improves the reproductive function of female mice via liver FGF21. Time‐restricted feeding increased fertility and prevented hypothalamic hypogonadism. FGF21 directly acted on GnRH neurons to modulate GnRH secretion via ERK1/2 pathway. Liver FGF21 signaling was involved in the beneficial effect of time restricted feeding on fertility
Paper: Time‐restricted feeding improves the reproductive function of female mice via liver fibroblast growth factor 21. Lun Hua, et al. Clin Transl Med. 2020 Oct;10(6):e195. PMC7533054, F5
Pathway figure: Working model of time‐restricted improves the reproductive function of female mice via liver FGF21
